One subsystem of iAM_Pf480, a genome-scale metabolic model of Plasmodium falciparum 3D7: 92 reactions.
The model file names no subsystems; reactions are grouped by the subsystem or pathway that their identifiers have in BiGG, VMH, KEGG or MetaCyc, so a group may be only a fragment of its pathway.

Boundary reactions, extracellular space, both ways: 4-Amino-5-hydroxymethyl-2-methylpyrimidine; 5-Formyltetrahydrofolate; Hemoglobin; Acetate; 4-Aminobenzoate; Adenine; Hexadecanoate (n-C16:0); Adenosine; L-Histidine; ADP; Hypoxanthine; L-Alanine; AMP; L-Isoleucine; Inosine; Arachidonic acid; Potassium; D-Lactate; L-Lactate; L-Leucine; Lipoate; L-Arginine; L-Asparagine; L-Aspartate; ATP; Calcium; Choline; Chloride; CO2; Linoleic acid (all cis C18:2) n-6; Co2+; L-Lysine; D-Mannose; L-Methionine; Magnesium; Methylglyoxal; Sodium; Nicotinate; Cytosine; Cu+; Copper; L-Cysteine; Dihydroxyacetone; Nicotinamide; Dihydropteroate; Ammonium; Nickel; O2; Fe2+; Octadecanoate (n-C18:0); Octadecenoate (n-C18:1); L-Phenylalanine; Phosphate; (R)-Pantothenate; L-Proline; Pyruvate; Folate; Riboflavin; L-Serine; Formate; Thiamin; D-Fructose; L-Threonine; Thymine; Thymidine; D-Glucose; L-Tryptophan; L-Glutamine; Tetradecanoate (n-C14:0); L-Tyrosine; L-Glutamate; Uracil; Uridine; L-Valine; Glycine; Glycerol; Guanosine; Oxidized glutathione; Reduced glutathione; Guanine; H+; H2O; Bicarbonate; Lignoceric acid or tetracosanoicacid C24:0; L-pipecolic acid; piperidine-2-carboxylic acid; 4-Pyridoxate; Spermidine; Ornithine; Chsterol c; N-Acetyl-D-glucosamine; 4-Hydroxy-benzyl alcohol; Putrescine.

Subsystem: Extracellular exchange